Relations of Homo sapiens MYH16 in Comparative Toxicogenomics Database, through Pathway Commons

MYH16 is affected by BKM120 [PMID 36139627]; benzo[a]pyrene [PMID 30157460]; folic acid [PMID 24657277]; ivermectin [PMID 32959892]; methotrexate [PMID 24657277]; rifampicin [PMID 24552687]; sotorasib [PMID 36139627]; trametinib [PMID 36139627]; tris(2-butoxyethyl) phosphate [PMID 29024780].